EC 1.14.13.39: nitric-oxide synthase (NADPH) (BRENDA) (part 1 of 15)
Reaction: 2 L-arginine + 2 NADPH + 2 H+ + 2 O2 = 2 Nomega-hydroxy-L-arginine + 2 NADP+ + 2 H2O
Synonyms: bacterial nitric oxide synthase, bacterial nitric-oxide synthase, bNOS, cb-NOS, cytokine inducible NOS, DNOS, e-NOS, EC-NOS, endothelial nitric oxide synthase, endothelial nitric-oxide synthase, endothelial NO synthase, endothelial NOS, endothelium-derived relaxation factor-forming enzyme, endothelium-derived relaxing factor synthase, eNOS, i-NOS, inducible nitric oxide synthase, inducible nitric-oxide synthase, inducible NO synthase, inducible NOS, iNOS, mitochondrial NO synthase, mitochondrial-specific nitric oxide synthase, mtNOS, n-NOS, NADPH-diaphorase, neuronal nitric oxide synthase, neuronal nitric-oxide synthase, neuronal NO synthase, neuronal NOS, nitric oxid synthase, nitric oxide synthase, nitric oxide synthase-like protein, nitric oxide synthetase, nitric-oxide synthase, nNOS, nNOSalpha, NO synthase, NO synthase type I, NO synthase type II, NO synthase type III, NOS, NOS I, NOS-2, NOS1, NOS2, NOS3, synthetase, nitric oxide
KEGG pathways: Arginine and proline metabolism; Biosynthesis of secondary metabolites
MetaCyc pathways: nitric oxide biosynthesis I (plants); nitric oxide biosynthesis II (mammals)

Protein:
- Rattus norvegicus, Mus musculus, Homo sapiens, Sus scrofa, Bos taurus, Ovis aries, Mus musculus C57BL/6, Nicotiana tabacum, Entamoeba histolytica, Aplysia californica, Oryctolagus cuniculus, Lithobates pipiens, Cricetulus griseus, Bacillus subtilis, Staphylococcus aureus, Drosophila melanogaster, Triatoma infestans, Bacillus anthracis, Mammalia, Eisenia fetida, Lumbricus terrestris, Felis catus, Cavia porcellus, Helix pomatia [Bredt 1990, Stuehr 1992, Pufahl 1992, Klatt 1992a, Hevel 1992, White 1992, Klatt 1992b, Stuehr 1991a, Ohshima 1992, Schmidt 1991, Yui 1991a, Yui 1991b, Stuehr 1991b, Knowles 1990b, Mayer 1990, Murphy 1990, Kosuga 1990, Wolff 1992, Werner-Felmayer 1993, Leber 1999, Iwasaki 1999, Xia 1998, Campos 1995, Rusche 1998, Ghosh 1995]
- further papers [Foerstermann 1994, Nam 1998, Wever 1997, Garcia-Pascual 1996, Demady 2001, Richards 1996, Wolff 1994, Reif 1995, Lacza 2001, Wang 2005, Chandok 2003, Hernandez-Campos 2003, Lacza 2003, Panda 2003, Panda 2004, Bodnarova 2005, Fedorov 2004, Enkhbaatar 2003, Dowling 1998, Er 1998, Marchal 2005, Wilson 2005, Xia 2006, Jackson 2005, Soto 2006]
- further papers [Fish 2006, Lemaire 2006, Fish 2005, Ishii 2006, Karmohapatra 2007, Chartier 2007a, Ray 2007a, Ray 2007b, Tiso 2007, Settembrini 2007, Li 2007, Marechal 2007, Chartier 2007b, Wang 2007b, Gao 2007, Gusarov 2008, Lee 2008, Schmidt 2008, Lu 2008, de Visser 2008, Ghafourifar 2008, Wu 2009, Vaughan 2010, Li 2013a, Elyaderani 2012]
- further papers [Saluja 2011, Li 2012a, Li 2013b, Solt 2016, Maisky 2016, Liu 2015, Hinova-Palova 2014, Nacsa 2015, Liman 2016, Grassi 2017, Chertok 2014, Grassi 2013, Coburn 2015, Rouaud 2014]
- 2 isoforms; Sprague-Dawley; Rattus norvegicus [Bush 1992]
- 3 isoforms exist in bovine aortic endothelial cells differentiated by substrate specificity and Ca2+-dependence; Bos taurus [Hecker 1991]
- 3 isoforms exist in mouse macrophages differentiated by substrate specificity and Ca2+-dependence; Mus musculus [Hecker 1991]
- C57/BL 6J mice; Mus musculus [Huang 2008]
- C57BL/6 wild-type mice; Mus musculus [Krieglstein 2007]
- Sprague-Dawley; Rattus norvegicus, Rattus norvegicus Sprague-Dawley [Schmidt 1992, Bush 1992, Ohshima 1992, Mittal 1994, Conrad 2002, Reif 1995]
- Wistar and Wistar-Kyoto rats, and 1 month-old, prehypertensive/spontaneously hypertensive rats; Rattus norvegicus [Calderon-Cortes 2006]
- Wistar rats; Rattus norvegicus [Tirapelli 2008]
- Wistar strain; Rattus norvegicus Wistar, Rattus norvegicus [Knowles 1990a, Hiki 1992, Sheng 1996]
- Wistar strain; 2 isoforms; Rattus norvegicus [Knowles 1990a, Hiki 1992]
- collected in the intertidal zone of the Ria Formosa in Faro (Portugal); Holothuria arguinensis [Marquet 2020]
- constitutive enzyme; Leishmania amazonensis [Genestra 2006]
- cytokine-inducible in macrophage; Mus musculus [Xie 1992, Hevel 1991, Siddhanta 1996, Baek 1993, Abu-Soud 1995]
- different splice isoforms of nNOS, e.g. splicing variant nNOSalpha; Mus musculus, Rattus norvegicus [Langnaese 2007]
- endothelial isoform; Bos taurus [Presta 1997]
- expression in Escherichia coli; Drosophila melanogaster [Sengupta 2003]
- expression in Pichia pastoris; Homo sapiens [Golser 2003]
- hybrid tilapia, three isozymes eNOS, iNOS and nNOS; Oreochromis mossambicus x niloticus [Wang 2007a]
- induced by methanol; Staphylococcus aureus [Hong 2003]
- inducible; Homo sapiens [McMillan 2000, Gerber 1997]
- inducible enzyme; Rattus norvegicus [Jackson 2005]
- isozyme NOS1; Mus musculus [Zemojtel 2006]
- isozyme iNOS; Mus musculus [Ghosh 2006]
- isozymes NOS1 and NOS3; Homo sapiens [Chen 2007]
- isozymes eNOS and nNOS; Bos taurus [Ilagan 2008]
- male; Rattus norvegicus, Rattus norvegicus Wistar [Novaretti 2010]
- male Sprague-Dawley rats, isozymes nNOS and iNOS; Rattus norvegicus [Saini 2006]
- male and female C57BL/6J mice; Mus musculus [Carrier 2007]
- mongrel cat; Felis catus [Cote 1996]
- neuronal enzyme, full-length enzyme, FAD-FMN-domain, FAD-NADPH-domain; Homo sapiens [Fu 2004]
- pathogenic bacterium responsible for causing anthrax; Bacillus anthracis [Midha 2005]
- shelf fungus, collected from forest in Darjeeling, East Sikkim, India; Ganoderma applanatum [Acharya 2005]
- A0A145P6C8; Portunus trituberculatus [Li 2016]

References:
[Knowles 1990a] Knowles, R.G.; Merrett, M.; Salter, M.; Moncada, S. Differential induction of brain, lung and liver nitric oxide synthase by endotoxin in the rat (1990), Biochem. J., 270, 833-836.
[Bredt 1990] Bredt, D.S.; Snyder, S.H. Isolation of nitric oxide synthetase, a calmodulin-requiring enzyme (1990), Proc. Natl. Acad. Sci. USA, 87, 682-685.
[Stuehr 1992] Stuehr, D.J.; Ikeda-Saito, M. Spectral characterization of brain and macrophage nitric oxide synthases. Cytochrome P-450-like hemeproteins that contain a flavin semiquinone radical (1992), J. Biol. Chem., 267, 20547-20550.
[Pufahl 1992] Pufahl, R.A.; Nanjappan, P.G.; Woodard, R.W.; Marletta, M.A. Mechanistic probes of N-hydroxylation of L-arginine by the inducible nitric oxide synthase from murine macrophages (1992), Biochemistry, 31, 6822-6828.
[Klatt 1992a] Klatt, P.; Heinzel, B.; Mayer, B.; Ambach, E.; Werner-Felmayer, G.; Wachter, H.; Werner, E.R. Stimulation of human nitric oxide synthase by tetrahydrobiopterin and selective binding of the cofactor (1992), FEBS Lett., 305, 160-162.
[Hevel 1992] Hevel, J.M.; Marletta, M.A. Macrophage nitric oxide synthase: relationship between enzyme-bound tetrahydrobiopterin and synthase activity (1992), Biochemistry, 31, 7160-7165.
[Schmidt 1992] Schmidt, H.H.H.W.; Smith, R.M.; Nakane, M.; Murad, F. Ca2+/calmodulin-dependent NO synthase type I: a biopteroflavoprotein with Ca2+/calmodulin-independent diaphorase and reductase activities (1992), Biochemistry, 31, 3243-3249.
[Bush 1992] Bush, P.A.; Gonzalez, N.E.; Griscavage, J.M.; Ignarro, L.J. Nitric oxide synthase from cerebellum catalyzes the formation of equimolar quantities of nitric oxide and citrulline from L-arginine (1992), Biochem. Biophys. Res. Commun., 185, 960-966.
[White 1992] White, K.A.; Marletta, M.A. Nitric oxide synthase is a cytochrome P-450 type hemoprotein (1992), Biochemistry, 31, 6627-6631.
[Klatt 1992b] Klatt, P.; Heinzel, B.; John, M.; Kastner, M.; Böhme, E.; Mayer, B. Ca2+/calmodulin-dependent cytochrome c reductase activity of brain nitric oxide synthase (1992), J. Biol. Chem., 267, 11374-11378.
[Xie 1992] Xie, Q.W.; Hearn, J.C.; Calaycay, J.; Mumford, R.A.; Swiderek, K.M.; Lee, T.D.; Ding, A.; Troso, T.; Nathan, C. Cloning and characterization of inducible nitric oxide synthase from mouse macrophages (1992), Science, 256, 225-228.
[Stuehr 1991a] Stuehr, D.J.; Cho, H.J.; Kwon, N.S.; Weise, M.F.; Nathan, C.F. Purification and characterization of the cytokine-induced macrophage nitric oxide synthase: an FAD- and FMN-containing flavoprotein (1991), Proc. Natl. Acad. Sci. USA, 88, 7773-7777.
[Hiki 1992] Hiki, K.; Hattori, R.; Kawai, C.; Yui, Y. Purification of insoluble nitric oxide synthase from rat cerebellum (1992), J. Biochem., 111, 556-558.
[Ohshima 1992] Ohshima, H.; Oguchi, S.; Adachi, H.; Iida, S.; Suzuki, H.; Sugimura, T.; Esumi, H. Purification of nitric oxide synthase from bovine brain: immunological characterization and tissue distribution (1992), Biochem. Biophys. Res. Commun., 183, 238-244.
[Hecker 1991] Hecker, M.; Walsh, D.T.; Vane, J.R. On the substrate specificity of nitric oxide synthase (1991), FEBS Lett., 294, 221-224.
[Schmidt 1991] Schmidt, H.H.H.W.; Murad, F. Purification and characterization of a human NO synthase (1991), Biochem. Biophys. Res. Commun., 181, 1372-1377.
[Hevel 1991] Hevel, J.M.; White, K.A.; Marletta, M.A. Purification of the inducible murine macrophage nitric oxide synthase. Identification as a flavoprotein (1991), J. Biol. Chem., 266, 22789-22791.
[Yui 1991a] Yui, Y.; Hattori, R.; Kosuga, K.; Eizawa, H.;Hiki, K.; Kawai, C. Purification of nitric oxide synthase from rat macrophages (1991), J. Biol. Chem., 266, 12544-12547.
[Yui 1991b] Yui, Y.; Hattori, R.; Kosuga, K.; Eizawa, H.;Hiki, K.; Ohkawa, S.; Ohnishi, K.; Terao, S.; Kawai, C. Calmodulin-independent nitric oxide synthase from rat polymorphonuclear neutrophils (1991), J. Biol. Chem., 266, 3369-3371.
[Stuehr 1991b] Stuehr, D.J.; Fasehun, O.A.; Kwon, N.S.; Gross, S.S.; Gonzalez, J.A.; Levi, R.; Nathan, C.F. Inhibition of macrophage and endothelial cell nitric oxide synthase by diphenyleneiodonium and its analogs (1991), FASEB J., 5, 98-103.
[Knowles 1990b] Knowles, R.G.; Palacios, M.; Palmer, R.M.J.; Moncada, S. Kinetic characteristics of nitric oxide synthase from rat brain (1990), Biochem. J., 269, 207-210.
[Mayer 1990] Mayer, B.; John, M.; Böhme, E. Purification of a Ca2+/calmodulin-dependent nitric oxide synthase from porcine cerebellum. Cofactor-role of tetrahydrobiopterin (1990), FEBS Lett., 277, 215-219.
[Murphy 1990] Murphy, M. Kinetic characteristics of nitric oxide synthase from rat brain (1990), Biochem. J., 271, 563-564.
[Kosuga 1990] Kosuga, K.; Yui, Y.; Hattori, R.; Eizawa, H.;Hiki, K.; Kawai, C. Stabilizing factor(s) of nitric oxide (NO) synthetase (1990), Biochem. Biophys. Res. Commun., 172, 705-708.
[Wolff 1992] Wolff, D.J.; Datto, G.A. Identification and characterization of a calmodulin-dependent nitric oxide synthase from GH3 pituitary cells (1992), Biochem. J., 285, 201-206.
[Werner-Felmayer 1993] Werner-Felmayer, G.; Werner, E.R.; Fuchs, D.; Hausen, A.; Mayer, B.; Reibnegger, G.; Weiss, G.; Wachter, H. Calcium/calmodulin-dependent nitric oxide synthase activity in the human cervix carcinoma cell line ME-180 (1993), Biochem. J., 289, 357-361.
[Leber 1999] Leber, A.; Hemmens, B.; Klosch, B.; Goessler, W.; Raber, G.; Mayer, B.; Schmidt, K. Characterization of recombinant human endothelial nitric-oxide synthase purified from the yeast Pichia pastoris (1999), J. Biol. Chem., 274, 37658-37664.
[Iwasaki 1999] Iwasaki, T.; Hori, H.; Hayashi, Y.; Nishino, T.; Tamura, K.; Oue, S.; Iizuka, T.; Ogura, T.; Esumi, H. Characterization of mouse nNOS2, a natural variant of neuronal nitric-oxide synthase produced in the central nervous system by selective alternative splicing (1999), J. Biol. Chem., 274, 17559-17566.
[Xia 1998] Xia, Y.; Tsai, A.L.; Berka, V.; Zweier, J.L. Superoxide generation from endothelial nitric-oxide synthase. A Ca2+/calmodulin-dependent and tetrahydrobiopterin regulatory process (1998), J. Biol. Chem., 273, 25804-25808.
[McMillan 2000] McMillan, K.; Adler, M.; Auld, D.S.; Baldwin, J.J.; Blasko, E.; Browne, L.J.; Chelsky, D.; Davey, D.; Dolle, R.E.; Eagen, K.A.; Erickson, S.; Feldman, R.I.; Glaser, C.B.; Mallari, C.; Morrissey, M.M.; Ohlmeyer, M.H.J.; Pan, G.; Parkinson, J.F.; Phillips, G.B.; Polokoff, M.A.; Sigal, N.H.; Vergona, R.; Whitlow, M.; Young, T.A.; Devlin, J.J Allosteric inhibitors of inducible nitric oxide synthase dimerization discovered via combinatorial chemistry (2000), Proc. Natl. Acad. Sci. USA, 97, 1506-1511.
[Campos 1995] Campos, K.L.; Giovanelli, J.; Kaufman, S. Characteristics of the nitric oxide synthase-catalyzed conversion of arginine to N-hydroxyarginine, the first oxygenation step in the enzymic synthesis of nitric oxide (1995), J. Biol. Chem., 270, 1721-1728.
[Siddhanta 1996] Siddhanta, U.; Wu, C.; Abu-Soud, H.M.; Zhang, J.; Ghosh, D.K.; Stuehr, D.J. Heme iron reduction and catalysis by a nitric oxide synthase heterodimer containing one reductase and two oxygenase domains (1996), J. Biol. Chem., 271, 7309-7312.
[Rusche 1998] Rusche, K.M.; Spiering, M.M.; Marletta, M.A. Reactions catalyzed by tetrahydrobiopterin-free nitric oxide synthase (1998), Biochemistry, 37, 15503-15512.
[Baek 1993] Baek, K.J.; Thiel, B.A.; Lucas, S.; Stuehr, D.J. Macrophage nitric oxide synthase subunits. Purification, characterization, and role of prosthetic groups and substrate in regulating their association into a dimeric enzyme (1993), J. Biol. Chem., 268, 21120-21129.
[Cote 1996] Cote, J.F.; Roberge, A.G. Nitric oxide synthase in cat brain: cofactors - enzyme-substrate interaction (1996), Free Radic. Biol. Med., 21, 109-115.
[Ghosh 1995] Ghosh, D.K.; Stuehr, D.J. Macrophage NO synthase: characterization of isolated oxygenase and reductase domains reveals a head-to-head subunit interaction (1995), Biochemistry, 34, 801-807.
[Foerstermann 1994] Foerstermann, U.; Closs, E.I.; Pollock, J.S.; Nakane, M.; Schwarz, P.; Gath, I.; Kleinert, H. Nitric oxide synthase isoenzymes. Characterization, purification, molecular cloning, and functions (1994), Hypertension, 23, 1121-1131.
[Nam 1998] Nam, S.W.; Seo, D.W.; Sung, D.S.; Han, J.W.; Hong, S.Y.; Lee, H.W. Nitric oxide synthase from bovine pancreas: purification and characterization (1998), Arch. Pharm. Res., 21, 128-134.
[Mittal 1994] Mittal, C.K.; Jadhav, A.L. Calcium-dependent inhibition of constitutive nitric oxide synthase (1994), Biochem. Biophys. Res. Commun., 203, 8-15.
[Wever 1997] Wever, R.M.F.; Van Dam, T.; Van Rijn, H.J.M.; De Groot, F.; Rabelink, T.J. Tetrahydrobiopterin regulates superoxide and nitric oxide generation by recombinant endothelial nitric oxide synthase (1997), Biochem. Biophys. Res. Commun., 237, 340-344.
[Conrad 2002] Conrad, K.P.; Powers, R.W.; Davis, A.K.; Novak, J. Citrulline is not the major product using the standard NOS activity assay on renal cortical homogenates (2002), Am. J. Physiol., 282, R303-R310.
[Garcia-Pascual 1996] Garcia-Pascual, A.; Costa, G.; Labadia, A.; Persson, K.; Triguero, D. Characterization of nitric oxide synthase activity in sheep urinary tract: functional implications (1996), Br. J. Pharmacol., 118, 905-914.
[Sheng 1996] Sheng, H.; Ignarro, L.J. Biochemical and immunohistochemical characterization of nitric oxide synthase in the rat retina (1996), Pharm. Res., 33, 29-34.
[Demady 2001] Demady, D.R.; Jianmongkol, S.; Vuletich, J.L.; Bender, A.T.; Osawa, Y. Agmatine enhances the NADPH oxidase activity of neuronal NO synthase and leads to oxidative inactivation of the enzyme (2001), Mol. Pharmacol., 59, 24-29.
[Richards 1996] Richards, M.K.; Clague, M.J.; Marletta, M.A. Characterization of C415 mutants of neuronal nitric oxide synthase (1996), Biochemistry, 35, 7772-7780.
[Wolff 1994] Wolff, D.J.; Lubeskie, A.; Umansky, S. The inhibition of the constitutive bovine endothelial nitric oxide synthase by imidazole and indazole agents (1994), Arch. Biochem. Biophys., 314, 360-366.
[Reif 1995] Reif, D.W.; McCreedy, S.A. N-Nitro-L-arginine and N-monomethyl-L-arginine exhibit a different pattern of inactivation toward the three nitric oxide synthases (1995), Arch. Biochem. Biophys., 320, 170-176.
[Gerber 1997] Gerber, N.C.; Nishida, C.R.; de Montellano, P.R.O. Characterization of human liver inducible nitric oxide synthase expressed in Escherichia coli (1997), Arch. Biochem. Biophys., 343, 249-253.
[Abu-Soud 1995] Abu-Soud, H.M.; Loftus, M.; Stuehr, D.J. Subunit dissociation and unfolding of macrophage NO synthase: relationship between enzyme structure, prosthetic group binding, and catalytic function (1995), Biochemistry, 34, 11167-11175.
[Lacza 2001] Lacza, Z.; Puskar, M.; Figueroa, J.P.; Zhang, J.; Rajapakse, N.; Busija, D.W. Mitochondrial nitric oxide synthase is constitutively active and is functionally upregulated in hypoxia (2001), Free Radic. Biol. Med., 31, 1609-1615.
[Presta 1997] Presta, A.; Liu, J.; Sessa, W.C.; Stuehr, D.J. Substrate binding and calmodulin binding to endothelial nitric oxide synthase coregulate its enzymic activity (1997), Nitric Oxide, 1, 74-87.
[Fu 2004] Fu, J.; Yamamoto, K.; Guan, Z.W.; Kimura, S.; Iyanagi, T. Human neuronal nitric oxide synthase can catalyze one-electron reduction of adriamycin: role of flavin domain (2004), Arch. Biochem. Biophys., 427, 180-187.
[Sengupta 2003] Sengupta, R.; Sahoo, R.; Mukherjee, S.; Regulski, M.; Tully, T.; Stuehr, D.J.; Ghosh, S. Characterization of Drosophila nitric oxide synthase: a biochemical study (2003), Biochem. Biophys. Res. Commun., 306, 590-597.
[Wang 2005] Wang, Z.Q.; Wei, C.C.; Santolini, J.; Panda, K.; Wang, Q.; Stuehr, D.J. A tryptophan that modulates tetrahydrobiopterin-dependent electron transfer in nitric oxide synthase regulates enzyme catalysis by additional mechanisms (2005), Biochemistry, 44, 4676-4690.
[Chandok 2003] Chandok, M.R.; Ytterberg, A.J.; van Wijk, K.J.; Klessig, D.F. The pathogen-inducible nitric oxide synthase (iNOS) in plants is a variant of the P protein of the glycine decarboxylase complex (2003), Cell, 113, 469-482.
[Hernandez-Campos 2003] Hernandez-Campos, M.E.; Campos-Rodriguez, R.; Tsutsumi, V.; Shibayama, M.; Garcia-Latorre, E.; Castillo-Henkel, C.; Valencia-Hernandez, I. Nitric oxide synthase in Entamoeba histolytica: its effect on rat aortic rings (2003), Exp. Parasitol., 104, 87-95.
[Hong 2003] Hong, I.S.; Kim, Y.K.; Choi, W.S.; Seo, D.W.; Yoon, J.W.; Han, J.W.; Lee, H.Y.; Lee, H.W. Purification and characterization of nitric oxide synthase from Staphylococcus aureus (2003), FEMS Microbiol. Lett., 222, 177-182.
[Lacza 2003] Lacza, Z.; Snipes, J.A.; Zhang, J.; Horvath, E.M.; Figueroa, J.P.; Szabo, C.; Busija, D.W. Mitochondrial nitric oxide synthase is not eNOS, nNOS or iNOS (2003), Free Radic. Biol. Med., 35, 1217-1228.
[Panda 2003] Panda, K.; Adak, S.; Aulak, K.S.; Santolini, J.; McDonald, J.F.; Stuehr, D.J. Distinct influence of N-terminal elements on neuronal nitric-oxide synthase structure and catalysis (2003), J. Biol. Chem., 278, 37122-37131.
[Panda 2004] Panda, K.; Adak, S.; Konas, D.; Sharma, M.; Stuehr, D.J. A conserved aspartate (Asp-1393) regulates NADPH reduction of neuronal nitric-oxide synthase: implications for catalysis (2004), J. Biol. Chem., 279, 18323-18333.
[Bodnarova 2005] Bodnarova, M.; Martasek, P.; Moroz, L.L. Calcium/calmodulin-dependent nitric oxide synthase activity in the CNS of Aplysia californica: biochemical characterization and link to cGMP pathways (2005), J. Inorg. Biochem., 99, 922-928.
[Golser 2003] Golser, R.; Gorren, A.C.; Mayer, B.; Schmidt, K. Functional characterization of Glu298Asp mutant human endothelial nitric oxide synthase purified from a yeast expression system (2003), Nitric Oxide, 8, 7-14.
[Fedorov 2004] Fedorov, R.; Vasan, R.; Ghosh, D.K.; Schlichting, I. Structures of nitric oxide synthase isoforms complexed with the inhibitor AR-R17477 suggest a rational basis for specificity and inhibitor design (2004), Proc. Natl. Acad. Sci. USA, 101, 5892-5897.
[Enkhbaatar 2003] Enkhbaatar, P.; Murakami, K.; Shimoda, K.; Mizutani, A.; McGuire, R.; Schmalstieg, F.; Cox, R.; Hawkins, H.; Jodoin, J.; Lee, S.; Traber, L.; Herndon, D.; Traber, D. Inhibition of neuronal nitric oxide synthase by 7-nitroindazole attenuates acute lung injury in an ovine model (2003), Am. J. Physiol., 285, R366-372.
[Dowling 1998] Dowling, R.B.; Newton, R.; Robichaud, A.; Cole, P.J.; Barnes, P.J.; Wilson, R. Effect of inhibition of nitric oxide synthase on Pseudomonas aeruginosa infection of respiratory mucosa in vitro (1998), Am. J. Respir. Cell Mol. Biol., 19, 950-958.
[Er 1998] Er, H.; Turkoz, Y.; Ozerol, I.H.; Uzmez, E. Effect of nitric oxide synthase inhibition in experimental Pseudomonas keratitis in rabbits (1998), Eur. J. Ophthalmol., 8, 137-141.
[Calderon-Cortes 2006] Calderon-Cortes, E.; Clemente-Guerrero, M.; Sierra-Campos, E.; Cortes-Rojo, C.; Gaona-Zamudio, F.J.; Villalobos-Molina, R.; Saavedra-Molina, A. Functional characterization of brain mitochondrial nitric oxide synthase during hypertension and aging (2006), Amino Acids, 30, 73-80.
[Genestra 2006] Genestra, M.; Guedes-Silva, D.; Souza, W.J.; Cysne-Finkelstein, L.; Soares-Bezerra, R.J.; Monteiro, F.P.; Leon, L.L. Nitric oxide synthase (NOS) characterization in Leishmania amazonensis axenic amastigotes (2006), Arch. Med. Res., 37, 328-333.
[Midha 2005] Midha, S.; Mishra, R.; Aziz, M.A.; Sharma, M.; Mishra, A.; Khandelwal, P.; Bhatnagar, R. Cloning, expression, and characterization of recombinant nitric oxide synthase-like protein from Bacillus anthracis (2005), Biochem. Biophys. Res. Commun., 336, 346-356.
[Marchal 2005] Marchal, S.; Gorren, A.C.; Andersson, K.K.; Lange, R. Hunting oxygen complexes of nitric oxide synthase at low temperature and high pressure (2005), Biochem. Biophys. Res. Commun., 338, 529-535.
[Wilson 2005] Wilson, D.J.; Rafferty, S.P.; Konermann, L. Kinetic unfolding mechanism of the inducible nitric oxide synthase oxygenase domain determined by time-resolved electrospray mass spectrometry (2005), Biochemistry, 44, 2276-2283.
[Xia 2006] Xia, Y.; Berlowitz, C.O.; Zweier, J.L. PIN inhibits nitric oxide and superoxide production from purified neuronal nitric oxide synthase (2006), Biochim. Biophys. Acta, 1760, 1445-1449.
[Jackson 2005] Jackson, S.A.; Sahni, S.; Lee, L.; Luo, Y.; Nieduzak, T.R.; Liang, G.; Chiang, Y.; Collar, N.; Fink, D.; He, W.; Laoui, A.; Merrill, J.; Boffey, R.; Crackett, P.; Rees, B.; Wong, M.; Guilloteau, J.P.; Mathieu, M.; Rebello, S.S. Design, synthesis and characterization of a novel class of coumarin-based inhibitors of inducible nitric oxide synthase (2005), Bioorg. Med. Chem., 13, 2723-2739.
[Soto 2006] Soto, I.; Lopez-Roca, T.; Blagburn, J.M.; Blanco, R.E. Changes in nNOS and NADPH diaphorase in frog retina and tectum after axotomy and FGF-2 application (2006), Brain Res., 1103, 65-75.
[Fish 2006] Fish, J.E.; Marsden, P.A. Endothelial nitric oxide synthase: insight into cell-specific gene regulation in the vascular endothelium (2006), Cell. Mol. Life Sci., 63, 144-162.
[Zemojtel 2006] Zemojtel, T.; Kolanczyk, M.; Kossler, N.; Stricker, S.; Lurz, R.; Mikula, I.; Duchniewicz, M.; Schuelke, M.; Ghafourifar, P.; Martasek, P.; Vingron, M.; Mundlos, S. Mammalian mitochondrial nitric oxide synthase: characterization of a novel candidate (2006), FEBS Lett., 580(2), 455-462.
[Lemaire 2006] Lemaire, J.F.; McPherson, P.S. Binding of Vac14 to neuronal nitric oxide synthase: characterisation of a new internal PDZ-recognition motif (2006), FEBS Lett., 580, 6948-6954.
[Chen 2007] Chen, K.; Popel, A.S. Vascular and perivascular nitric oxide release and transport: Biochemical pathways of neuronal nitric oxide synthase (NOS1) and endothelial nitric oxide synthase (NOS3) (2007), Free Radic. Biol. Med., 42, 811-822.
[Acharya 2005] Acharya, K.; Yonzone, P.; Rai, M.; Rupa, A. Antioxidant and nitric oxide synthase activation properties of Ganoderma applanatum (2005), Indian J. Exp. Biol., 43, 926-929.
[Fish 2005] Fish, J.E.; Matouk, C.C.; Rachlis, A.; Lin, S.; Tai, S.C.; DAbreo, C.; Marsden, P.A. The expression of endothelial nitric-oxide synthase is controlled by a cell-specific histone code (2005), J. Biol. Chem., 280, 24824-24838.
[Ghosh 2006] Ghosh, D.K.; Holliday, M.A.; Thomas, C.; Weinberg, J.B.; Smith, S.M.; Salerno, J.C. Nitric-oxide synthase output state. Design and properties of nitric-oxide synthase oxygenase/FMN domain constructs (2006), J. Biol. Chem., 281, 14173-14183.
[Saini 2006] Saini, R.; Patel, S.; Saluja, R.; Sahasrabuddhe, A.A.; Singh, M.P.; Habib, S.; Bajpai, V.K.; Dikshit, M. Nitric oxide synthase localization in the rat neutrophils: immunocytochemical, molecular, and biochemical studies (2006), J. Leukoc. Biol., 79, 519-528.
[Ishii 2006] Ishii, H.; Shibuya, K.; Ohta, Y.; Mukai, H.; Uchino, S.; Takata, N.; Rose, J.A.; Kawato, S. Enhancement of nitric oxide production by association of nitric oxide synthase with N-methyl-D-aspartate receptors via postsynaptic density 95 in genetically engineered Chinese hamster ovary cells: real-time fluorescence imaging using nitric oxide sensiti (2006), J. Neurochem., 96, 1531-1539.
[Karmohapatra 2007] Karmohapatra, S.K.; Chakraborty, K.; Kahn, N.N.; Sinha, A.K. The role of nitric oxide in aspirin induced thrombolysis in vitro and the purification of aspirin activated nitric oxide synthase from human blood platelets (2007), Am. J. Hematol., 82, 986-995.
[Krieglstein 2007] Krieglstein, C.F.; Anthoni, C.; Cerwinka, W.H.; Stokes, K.Y.; Russell, J.; Grisham, M.B.; Granger, D.N. Role of blood- and tissue-associated inducible nitric-oxide synthase in colonic inflammation (2007), Am. J. Pathol., 170, 490-496.
[Chartier 2007a] Chartier, F.J.; Couture, M. Interactions between substrates and the haem-bound nitric oxide of ferric and ferrous bacterial nitric oxide synthases (2007), Biochem. J., 401, 235-245.
[Ray 2007a] Ray, S.S.; Tejero, J.; Wang, Z.Q.; Dutta, T.; Bhattacharjee, A.; Regulski, M.; Tully, T.; Ghosh, S.; Stuehr, D.J. Oxygenase domain of Drosophila melanogaster nitric oxide synthase: unique kinetic parameters enable a more efficient NO release (2007), Biochemistry, 46, 11857-11864.
[Ray 2007b] Ray, S.S.; Sengupta, R.; Tiso, M.; Haque, M.M.; Sahoo, R.; Konas, D.W.; Aulak, K.; Regulski, M.; Tully, T.; Stuehr, D.J.; Ghosh, S. Reductase domain of Drosophila melanogaster nitric-oxide synthase: redox transformations, regulation, and similarity to mammalian homologues (2007), Biochemistry, 46, 11865-11873.
[Tiso 2007] Tiso, M.; Tejero, J.; Panda, K.; Aulak, K.S.; Stuehr, D.J. Versatile regulation of neuronal nitric oxide synthase by specific regions of its C-terminal tail (2007), Biochemistry, 46, 14418-14428.
[Tirapelli 2008] Tirapelli, C.R.; Fukada, S.Y.; Yogi, A.; Chignalia, A.Z.; Tostes, R.C.; Bonaventura, D.; Lanchote, V.L.; Cunha, F.Q.; de Oliveira, A.M. Gender-specific vascular effects elicited by chronic ethanol consumption in rats: a role for inducible nitric oxide synthase (2008), Br. J. Pharmacol., 153, 468-479.
[Settembrini 2007] Settembrini, B.P.; Coronel, M.F.; Nowicki, S.; Nighorn, A.J.; Villar, M.J. Distribution and characterization of nitric oxide synthase in the nervous system of Triatoma infestans (Insecta: Heteroptera) (2007), Cell Tissue Res., 328, 421-430.
[Langnaese 2007] Langnaese, K.; Richter, K.; Smalla, K.H.; Krauss, M.; Thomas, U.; Wolf, G.; Laube, G. Splice-isoform specific immunolocalization of neuronal nitric oxide synthase in mouse and rat brain reveals that the PDZ-complex-building nNOSalpha beta-finger is largely exposed to antibodies (2007), Dev. Neurobiol., 67, 422-437.
[Li 2007] Li, D.; Kabir, M.; Stuehr, D.J.; Rousseau, D.L.; Yeh, S.R. Substrate- and isoform-specific dioxygen complexes of nitric oxide synthase (2007), J. Am. Chem. Soc., 129, 6943-6951.
[Wang 2007a] Wang, W.S.; Hung, S.W.; Lin, Y.H.; Tu, C.Y.; Wong, M.L.; Chiou, S.H.; Shieh, M.T. Purification and localization of nitric oxide synthases from hybrid tilapia (Nile tilapia x Mozambique tilapia) (2007), J. Aquat. Anim. Health, 19, 168-178.
[Marechal 2007] Marechal, A.; Mattioli, T.A.; Stuehr, D.J.; Santolini, J. Activation of peroxynitrite by inducible nitric-oxide synthase: a direct source of nitrative stress (2007), J. Biol. Chem., 282, 14101-14112.
[Chartier 2007b] Chartier, F.J.; Couture, M. Substrate-specific interactions with the heme-bound oxygen molecule of nitric-oxide synthase (2007), J. Biol. Chem., 282, 20877-20886.
[Wang 2007b] Wang, Z.; Lawson, R.J.; Buddha, M.R.; Wei, C.; Crane, B.R.; Munro, A.W.; Stuehr, D.J. Bacterial flavodoxins support nitric oxide production by Bacillus subtilis nitric-oxide synthase (2007), J. Biol. Chem., 282, 2196-2202.
[Gao 2007] Gao, Y.T.; Roman, L.J.; Martasek, P.; Panda, S.P.; Ishimura, Y.; Masters, B.S. Oxygen metabolism by endothelial nitric-oxide synthase (2007), J. Biol. Chem., 282, 28557-28565.
[Gusarov 2008] Gusarov, I.; Starodubtseva, M.; Wang, Z.Q.; McQuade, L.; Lippard, S.J.; Stuehr, D.J.; Nudler, E. Bacterial nitric-oxide synthases operate without a dedicated redox partner (2008), J. Biol. Chem., 283, 13140-13147.
[Huang 2008] Huang, D.; Cai, D.T.; Chua, R.Y.; Kemeny, D.M.; Wong, S.H. Nitric-oxide synthase 2 interacts with CD74 and inhibits its cleavage by caspase during dendritic cell development (2008), J. Biol. Chem., 283, 1713-1722.
[Ilagan 2008] Ilagan, R.P.; Tiso, M.; Konas, D.W.; Hemann, C.; Durra, D.; Hille, R.; Stuehr, D.J. Differences in a conformational equilibrium distinguish catalysis by the endothelial and neuronal nitric-oxide synthase flavoproteins (2008), J. Biol. Chem., 283, 19603-19615.
[Carrier 2007] Carrier, E.; Brochu, I.; de Brum-Fernandes, A.J.; DOrleans-Juste, P. The inducible nitric-oxide synthase modulates endothelin-1-dependent release of prostacyclin and inhibition of platelet aggregation ex vivo in the mouse (2007), J. Pharmacol. Exp. Ther., 323, 972-978.
[Lee 2008] Lee, Y.Z.; Yang, C.W.; Kang, I.J.; Wu, S.H.; Chao, Y.S.; Chern, J.H.; Lee, S.J. Analogues of 2-phenyl-ethenesulfonic acid phenyl ester have dual functions of inhibiting expression of inducible nitric oxide synthase and activating peroxisome proliferator-activated receptor gamma (2008), Bioorg. Med. Chem. Lett., 18, 5676-5679.
[Schmidt 2008] Schmidt, A.; Bilgasem, S.; Lorkowski, S.; Vischer, P.; Voelker, W.; Breithardt, G.; Siegel, G.; Buddecke, E. Exogenous nitric oxide regulates activity and synthesis of vascular endothelial nitric oxide synthase (2008), Eur. J. Clin. Invest., 38, 476-485.
[Lu 2008] Lu, L.; Shimizu, T.; Nakamura, K.; Yokotani, K. Brain neuronal/inducible nitric oxide synthases and cyclooxygenase-1 are involved in the bombesin-induced activation of central adrenomedullary outflow in rats (2008), Eur. J. Pharmacol., 590, 177-184.
[de Visser 2008] de Visser, S.P.; Tan, L.S. Is the bound substrate in nitric oxide synthase protonated or neutral and what is the active oxidant that performs substrate hydroxylation? (2008), J. Am. Chem. Soc., 130, 12961-12974.
[Ghafourifar 2008] Ghafourifar, P.; Parihar, M.S.; Nazarewicz, R.; Zenebe, W.J.; Parihar, A. Detection assays for determination of mitochondrial nitric oxide synthase activity; advantages and limitations (2008), Methods Enzymol., 440, 317-334.
[Wu 2009] Wu, G.; Bazer, F.W.; Davis, T.A.; Kim, S.W.; Li, P.; Marc Rhoads, J.; Carey Satterfield, M.; Smith, S.B.; Spencer, T.E.; Yin, Y. Arginine metabolism and nutrition in growth, health and disease (2009), Amino Acids, 37, 153-168.
[Novaretti 2010] Novaretti, N.; Padovan-Neto, F.E.; Tumas, V.; da-Silva, C.A.; Del Bel, E.A. Lack of tolerance for the anti-dyskinetic effects of 7-nitroindazole, a neuronal nitric oxide synthase inhibitor, in rats (2010), Braz. J. Med. Biol. Res., 43, 1047-1053.
[Vaughan 2010] Vaughan, D.; Speed, J.; Medve, R.; Andrews, J.S. Safety and pharmacokinetics of NXN-188 after single and multiple doses in five phase I, randomized, double-blind, parallel studies in healthy adult volunteers (2010), Clin. Ther., 32, 146-160.
[Li 2013a] Li, Y.; Zhou, X.; Wei, Q.W.; Huang, R.H.; Shi, F.X. Cell-specific expression and immunolocalization of nitric oxide synthase isoforms and soluble guanylyl cyclase alpha and beta subunits in postnatal porcine uteri (2013), Acta Histochem., 116, 466-473.
[Elyaderani 2012] Elyaderani, M.; Askar, A.; Rostami, M.; Aberomand, M.; Kheirollah, A. In vitro kinetic study of purified nitric oxide synthase from sheep kidney (2012), Biochem. Cell. Arch., 12, 169-174.
[Saluja 2011] Saluja, R.; Jyoti, A.; Chatterjee, M.; Habib, S.; Verma, A.; Mitra, K.; Barthwal, M.K.; Bajpai, V.K.; Dikshit, M. Molecular and biochemical characterization of nitric oxide synthase isoforms and their intracellular distribution in human peripheral blood mononuclear cells (2011), Biochim. Biophys. Acta, 1813, 1700-1707.
[Li 2012a] Li, W.; Chen, L.; Fan, W.; Feng, C. Comparing the temperature dependence of FMN to heme electron transfer in full length and truncated inducible nitric oxide synthase proteins (2012), FEBS Lett., 586, 159-162.
[Li 2013b] Li, H.; Jamal, J.; Chreifi, G.; Venkatesh, V.; Abou-Ziab, H.; Poulos, T.L. Dissecting the kinetics of the NADP(+)-FADH2 charge transfer complex and flavin semiquinones in neuronal nitric oxide synthase (2013), J. Inorg. Biochem., 124, 1-10.
[Solt 2016] Solt, Z.; Zsombok, A.; Pollak, E.; Molnar, L. NADPH-diaphorase histochemistry selectively stains peripheral and central sensory structures of lumbricid earhworms (2016), Acta Biol. Hung., 67, 364-372 .
[Maisky 2016] Maisky, V.A.; Mankivska, O.P.; Maznychenko, A.V.; Vlasenko, O.V.; Dovgan, O.V.; Schomburg, E.D.; Steffens, H. NADPH-diaphorase reactivity and Fos-immunoreactivity within the ventral horn of the lumbar spinal cord of cats submitted to acute muscle inflammation (2016), Acta Histochem., 118, 659-664 .
[Liu 2015] Liu, C.; Yang, Y.; Hu, X.; Li, J.; Zhang, X.; Cai, Y.; Li, Z.; Yan, X. Ontogenesis of NADPH-diaphorase positive neurons in guinea pig neocortex (2015), Front. Neuroanat., 9, 1-12 .
[Hinova-Palova 2014] Hinova-Palova, D.; Edelstein, L.; Landzhov, B.; Minkov, M.; Malinova, L.; Hristov, S.; Denaro, F.; Alexandrov, A.; Kiriakova, T.; Brainova, I.; Paloff, A.; Ovtscharoff, W. Topographical distribution and morphology of NADPH-diaphorase-stained neurons in the human claustrum (2014), Front. Syst. Neurosci., 8, 96 .
[Nacsa 2015] Nacsa, K.; Elekes, K.; Serfozo, Z. Ultrastructural localization of NADPH diaphorase and nitric oxide synthase in the neuropils of the snail CNS (2015), Micron, 75, 58-66 .
[Liman 2016] Liman, N.; Alan, E. Region-specific localization of NOS isoforms and NADPH-diaphorase activity in the intratesticular and excurrent duct systems of adult domestic cats (Felis catus) (2016), Microsci. Res. Technol., 79, 192-208 .
[Grassi 2017] Grassi, D.; Lagunas, N.; Pinos, H.; Panzica, G.; Garcia-Segura, L.M.; Collado, P. NADPH-Diaphorase colocalizes with GPER and is modulated by the GPER agonist G1 in the supraoptic and paraventricular nuclei of ovariectomized female rats (2017), Neuroendocrinology, 104, 94-104 .
[Chertok 2014] Chertok, V.; Kotsyuba, A. Distribution of NADPH-diaphorase and neuronal NO synthase in the nuclei of the medulla oblongata in rats (2014), Neurosci. Behav. Physiol., 44, 909-913 .
[Grassi 2013] Grassi, D.; Lagunas, N.; Amorin, M.; Pinos, H.; Panzica, G.C.; Garcia-Segura, L.M.; Collado, P. Estrogenic regulation of NADPH-diaphorase in the supraoptic and paraventricular nuclei under acute osmotic stress (2013), Neuroscience, 248, 127-135 .
[Coburn 2015] Coburn, C.G.; Watson-Siriboe, A.; Hou, B.; Cheetham, C.; Gillard, E.R.; Lin, L.; Leon-Olea, M.; Sanchez-Islas, E.; Mucio-Ramirez, S.; Curras-Collazo, M.C. Permanently compromised NADPH-diaphorase activity within the osmotically activated supraoptic nucleus after in utero but not adult exposure to Aroclor 1254 (2015), Neurotoxicology, 47, 37-46 .
[Li 2016] Li, M.; Wang, J.; Song, S.; Li, C. Molecular characterization of a novel nitric oxide synthase gene from Portunus trituberculatus and the roles of NO/O2(-)- generating and antioxidant systems in host immune responses to Hematodinium (2016), Fish Shellfish Immunol., 52, 263-277 .
[Rouaud 2014] Rouaud, F.; Romero-Perez, M.; Wang, H.; Lobnysheva, I.; Ramassamy, B.; Henry, E.; Tauc, P.; Giacchero, D.; Boucher, J.L.; Deprez, E.; Rocchi, S.; Slama-Schwok, A. Regulation of NADPH-dependent nitric oxide and reactive oxygen species signalling in endothelial and melanoma cells by a photoactive NADPH analogue (2014), Oncotarget, 5, 10650-10664 .
[Marquet 2020] Marquet, N.; Canario, A.; Power, D. Localization and distribution of nitric oxide synthase and other neuronal markers in the podia of Holothuria arguinensis (2020), Invertebr. Biol., 139, e12298 .